# 3',5'-Dihydroxyflavanone
KEGG compound C15609

Properties:
Formula: C15H12O4
Exact mass: 256.0736
Mol weight: 256.25

Reactions:
3'-Hydroxyflavanone + [Reduced NADPH---hemoprotein reductase] + Oxygen <=> 3',5'-Dihydroxyflavanone + [Oxidized NADPH---hemoprotein reductase] + H2O (R07370, EC 1.14.14.81)
Flavanone + 2 [Reduced NADPH---hemoprotein reductase] + 2 Oxygen <=> 3',5'-Dihydroxyflavanone + 2 [Oxidized NADPH---hemoprotein reductase] + 2 H2O (R10069, EC 1.14.14.81)

Comment:
Generic compound in reaction hierarchy

Cross-references:
PubChem: 17396600
NIKKAJI: J2.795.087F
